MNXR164616: reaction in the MetaNetX namespace

Reaction: superoxide = O2 + e(-)
Not balanced or not checked.

The same reaction in each source database:
- MetaCyc RXN-20147: dioxygen + E- => superoxide
